Pathway figure: Biosynthetic pathway of sphingosine 1-phosphate and related molecules
Paper: Apolipoprotein M expression modifies the sphingolipid landscape in murine blood and lymph. Victoria A. Blaho, et al. Front Immunol. 2025;16(NA). PMC12081406, F1
Automatic matches of the figure's words to Homo sapiens gene names (unchecked): SPHK1, SPHK2, SMS, DES, CERK

Caption: The biosynthetic pathway of sphingosine 1-phosphate and related molecules. De novo sphingolipid (SPL) metabolism begins with serine palmitoyltransferase (SPT)-mediated condensation of serine and palmitoyl-coenzyme A (CoA) and reduction of that product to generate dihydrosphingosine (dhSph). dhSph can then be phosphorylated to dihydrosphingosine 1-phosphate (dhS1P) by sphingosine kinases (Sphk1 and 2) or acylated by (dihydro) ceramide synthases ((dh)Cers) to form dihydroceramide (dhCer). If αOH-fatty acyl-CoAs are utilized by dhCers rather than non-hydroxylated fatty acyl-CoAs, α-hydroxylated Cer (αOHCer) are synthesized and can serve as the backbone for αOH glycosphingolipids. Dihydrosphingomyelin (dhSM) is synthesized from dhCer by sphingomyelin synthase (SMS), or desaturation of dhCer by dihydroceramide desaturases (Des 1 and 2) generates ceramide (Cer). Cer can then be phosphorylated by ceramide kinase (CERK) to form ceramide 1-phosphate (C1P), used as a substrate by SMS to produce SM and diacylglycerol (DAG), modified with covalently linked sugar moieties to create glycosphingolipids, or hydrolyzed by ceramidases (CDase), creating Sph and a free fatty acid. Like dhSph, Sph can be phosphorylated by Sphks, producing sphingosine 1-phosphate (S1P), which can be dephosphorylated by S1P phosphatase (SPP1 and 2) or lipid phosphate phosphatase 3 (LPP3) back to Sph or terminally degraded by S1P lyase to phosphoethanolamine to produce phospholipids and hexadecenal and subsequently provide palmitoyl-CoA. In the salvage pathway, Cer is produced from SM hydrolysis by sphingomyelinases (SMase)
